Reaction: L-cysteinyl group (MNXM105991) + acetyl-CoA (MNXM1104266) = N-terminal N(alpha)-acetyl-L-cysteine residue (MNXM163496) + CoA (MNXM727276)
Not balanced or not checked.
Compounds:
- L-cysteinyl group (MNXM105991; chebi:32447), C3H6NOS*, charge 0, SMILES [*]C(=O)[C@@H](N)CS
- acetyl-CoA (MNXM1104266; chebi:57288), C23H34N7O17P3S, charge -4, SMILES CC(=O)SCCNC(=O)CCNC(=O)[C@H](O)C(C)(C)COP(=O)([O-])OP(=O)([O-])OC[C@H]1O[C@@H](N2C=NC3=C2N=CN=C3N)[C@H](O)[C@@H]1OP(=O)([O-])[O-]
- N-terminal N(alpha)-acetyl-L-cysteine residue (MNXM163496; chebi:133372), C5H8NO2S*, charge 0, SMILES [*]C(=O)[C@H](CS)NC(C)=O
- CoA (MNXM727276; chebi:57287), C21H32N7O16P3S, charge -4, SMILES CC(C)(COP(=O)([O-])OP(=O)([O-])OC[C@H]1O[C@@H](N2C=NC3=C2N=CN=C3N)[C@H](O)[C@@H]1OP(=O)([O-])[O-])[C@@H](O)C(=O)NCCC(=O)NCCS

The same reaction in each source database:
- MetaCyc: acetyl-CoA + an N-terminal L-cysteinyl-[protein] => an N-terminal Nalpha-acetyl-L-cysteinyl-[protein] + coenzyme A + H+
- ModelSEED: Acetyl-CoA + N-terminal-L-cysteine = CoA + H+ + N-terminal-N-Ac-L-cysteine

Names: N-terminal amino-acid N(alpha)-acetyltransferase NatA
EC numbers: 2.3.1.255 (N-terminal amino-acid N(alpha)-acetyltransferase NatA)
Source identifiers: MetaCyc RXN-17861, ModelSEED rxn45056
MetaNetX MNXR121213
